RHEA:12484: 5'-nucleotidase (part 2 of 2)

Enzyme classification: EC 3.1.3.5, 5'-nucleotidase
Equation: a ribonucleoside 5'-phosphate + H2O = a ribonucleoside + phosphate
Left side:
- a ribonucleoside 5'-phosphate [nucleoside 5'-monophosphate(2−)]: CHEBI:58043; formula C5H8O7PR, charge -2; SMILES [1*][C@@H]1O[C@H](COP(=O)([O-])[O-])[C@@H](O)[C@H]1O
- H2O [water]: CHEBI:15377; formula H2O, charge 0; SMILES O
Right side:
- a ribonucleoside [ribonucleoside]: CHEBI:18254; formula C5H9O4R, charge 0; SMILES *[C@@H]1O[C@H](CO)[C@@H](O)[C@H]1O
- phosphate [hydrogenphosphate]: CHEBI:43474; formula HO4P, charge -2; SMILES O=P([O-])([O-])O
Reaction SMILES (left to right): [1*][C@@H]1O[C@H](COP(=O)([O-])[O-])[C@@H](O)[C@H]1O.[H]O[H]>>*[C@@H]1O[C@H](CO)[C@@H](O)[C@H]1O.O=P([O-])([O-])O
Status: approved, chemically balanced.
Gene Ontology function: GO:0008253 5'-nucleotidase activity
Cross-references: EcoCyc 5-NUCLEOTID-RXN; MetaCyc 5-NUCLEOTID-RXN; KEGG R07297
Specific form of: a nucleoside 5'-phosphate + H2O = a nucleoside + phosphate (RHEA:22140)
General form of 5 reaction(s):
- GMP + H2O = guanosine + phosphate (RHEA:27714)
- IMP + H2O = inosine + phosphate (RHEA:27718)
- UMP + H2O = uridine + phosphate (RHEA:29359)
- AMP + H2O = adenosine + phosphate (RHEA:29375)
- beta-nicotinamide D-ribonucleotide + H2O = beta-nicotinamide D-riboside + phosphate (RHEA:30815)

- Leptospira interrogans serogroup Icterohaemorrhagiae serovar Lai (strain 56601): surE, 5'-nucleotidase SurE (Q8EZH9; by sequence model)
- Leptospira interrogans serogroup Icterohaemorrhagiae serovar copenhageni (strain Fiocruz L1-130): surE, 5'-nucleotidase SurE (Q72MU5; by sequence model)
- Leptothrix cholodnii (strain ATCC 51168 / LMG 8142 / SP-6) (Leptothrix discophora (strain SP-6)): surE, 5'-nucleotidase SurE (B1Y0T1; by sequence model)
- Lutzomyia longipalpis (Sand fly): 5NUC, Protein 5NUC (Q9XZ43)
- Magnetococcus marinus (strain ATCC BAA-1437 / JCM 17883 / MC-1): surE, 5'-nucleotidase SurE (A0L4K6; by sequence model)
- Mannheimia succiniciproducens (strain KCTC 0769BP / MBEL55E): surE, 5'-nucleotidase SurE (Q65Q81; by sequence model)
- Maricaulis maris (strain MCS10) (Caulobacter maris): surE, 5'-nucleotidase SurE (Q0ANE1; by sequence model)
- Maridesulfovibrio salexigens (strain ATCC 14822 / DSM 2638 / NCIMB 8403 / VKM B-1763) (Desulfovibrio salexigens): surE, 5'-nucleotidase SurE (C6BUG4; by sequence model)
- Marinobacter nauticus (strain ATCC 700491 / DSM 11845 / VT8) (Marinobacter aquaeolei): surE, 5'-nucleotidase SurE (A1TZ53; by sequence model)
- Marinomonas sp. (strain MWYL1): surE, 5'-nucleotidase SurE (A6VUV4; by sequence model)
- Mesorhizobium japonicum (strain LMG 29417 / CECT 9101 / MAFF 303099) (Mesorhizobium loti (strain MAFF 303099)): surE, 5'-nucleotidase SurE (Q98LC9; by sequence model)
- Methanobrevibacter smithii (strain ATCC 35061 / DSM 861 / OCM 144 / PS): surE, 5'-nucleotidase SurE (A5UMJ5; by sequence model)
- Methanocaldococcus jannaschii (strain ATCC 43067 / DSM 2661 / JAL-1 / JCM 10045 / NBRC 100440) (Methanococcus jannaschii): surE, 5'-nucleotidase SurE (Q57979; by sequence model)
- Methanocella arvoryzae (strain DSM 22066 / NBRC 105507 / MRE50): surE, 5'-nucleotidase SurE (Q0W2Q3; by sequence model)
- Methanococcoides burtonii (strain DSM 6242 / NBRC 107633 / OCM 468 / ACE-M): surE, 5'-nucleotidase SurE (Q12U23; by sequence model)
- Methanococcus maripaludis (strain C5 / ATCC BAA-1333): surE, 5'-nucleotidase SurE (A4FXC7; by sequence model)
- Methanococcus maripaludis (strain C6 / ATCC BAA-1332): surE, 5'-nucleotidase SurE (A9AAP6; by sequence model)
- Methanococcus maripaludis (strain C7 / ATCC BAA-1331): surE, 5'-nucleotidase SurE (A6VFZ9; by sequence model)
- Methanococcus maripaludis (strain DSM 14266 / JCM 13030 / NBRC 101832 / S2 / LL): surE, 5'-nucleotidase SurE (Q6LYE0; by sequence model)
- Methanococcus vannielii (strain ATCC 35089 / DSM 1224 / JCM 13029 / OCM 148 / SB): surE, 5'-nucleotidase SurE (A6UP61; by sequence model)
- Methanocorpusculum labreanum (strain ATCC 43576 / DSM 4855 / Z): surE, 5'-nucleotidase SurE (A2SQ45; by sequence model)
- Methanoculleus marisnigri (strain ATCC 35101 / DSM 1498 / JR1): surE, 5'-nucleotidase SurE (A3CVB4; by sequence model)
- Methanopyrus kandleri (strain AV19 / DSM 6324 / JCM 9639 / NBRC 100938): surE, 5'-nucleotidase SurE (Q8TY72; by sequence model)
- Methanoregula boonei (strain DSM 21154 / JCM 14090 / 6A8): surE, 5'-nucleotidase SurE (A7I6S6; by sequence model)
- Methanosarcina acetivorans (strain ATCC 35395 / DSM 2834 / JCM 12185 / C2A): surE, 5'-nucleotidase SurE (Q8TUG3; by sequence model)
- Methanosarcina barkeri (strain Fusaro / DSM 804): surE, 5'-nucleotidase SurE (Q46D82; by sequence model)
- Methanosarcina mazei (strain ATCC BAA-159 / DSM 3647 / Goe1 / Go1 / JCM 11833 / OCM 88) (Methanosarcina frisia): surE, 5'-nucleotidase SurE (Q8PX31; by sequence model)
- Methanosphaera stadtmanae (strain ATCC 43021 / DSM 3091 / JCM 11832 / MCB-3): surE, 5'-nucleotidase SurE (Q2NI97; by sequence model)
- Methanospirillum hungatei JF-1 (strain ATCC 27890 / DSM 864 / NBRC 100397 / JF-1): surE, 5'-nucleotidase SurE (Q2FLE8; by sequence model)
- Methanothermobacter thermautotrophicus (strain ATCC 29096 / DSM 1053 / JCM 10044 / NBRC 100330 / Delta H) (Methanobacterium thermoautotrophicum): surE, 5'-nucleotidase SurE (O27484; by sequence model)
- Methanothrix thermoacetophila (strain DSM 6194 / JCM 14653 / NBRC 101360 / PT) (Methanosaeta thermophila): surE, 5'-nucleotidase SurE (A0B8M6; by sequence model)
- Methylibium petroleiphilum (strain ATCC BAA-1232 / LMG 22953 / PM1): surE, 5'-nucleotidase SurE (A2SF75; by sequence model)
- Methylobacillus flagellatus (strain ATCC 51484 / DSM 6875 / VKM B-1610 / KT): surE, 5'-nucleotidase SurE (Q1H096; by sequence model)
- Methylobacterium nodulans (strain LMG 21967 / CNCM I-2342 / ORS 2060): surE, 5'-nucleotidase SurE (B8IN19; by sequence model)
- Methylobacterium radiotolerans (strain ATCC 27329 / DSM 1819 / JCM 2831 / NBRC 15690 / NCIMB 10815 / 0-1): surE, 5'-nucleotidase SurE (B1LXR9; by sequence model)
- Methylobacterium sp. (strain 4-46): surE, 5'-nucleotidase SurE (B0UD11; by sequence model)
- Methylocella silvestris (strain DSM 15510 / CIP 108128 / LMG 27833 / NCIMB 13906 / BL2): surE, 5'-nucleotidase SurE (B8ERC6; by sequence model)
- Methylococcus capsulatus (strain ATCC 33009 / NCIMB 11132 / Bath): surE, 5'-nucleotidase SurE (Q604W8; by sequence model)
- Methylorubrum extorquens (strain CM4 / NCIMB 13688) (Methylobacterium extorquens): surE, 5'-nucleotidase SurE (B7KPY4; by sequence model)
- Methylorubrum extorquens (strain PA1) (Methylobacterium extorquens): surE, 5'-nucleotidase SurE (A9VY48; by sequence model)
- Methylorubrum populi (strain ATCC BAA-705 / NCIMB 13946 / BJ001) (Methylobacterium populi): surE, 5'-nucleotidase SurE (B1ZJ09; by sequence model)
- Microcystis aeruginosa (strain NIES-843 / IAM M-2473): surE, 5'-nucleotidase SurE (B0JX00; by sequence model)
- Moorella thermoacetica (strain ATCC 39073 / JCM 9320): surE, 5'-nucleotidase SurE (Q2RJD1; by sequence model)
- Myxococcus xanthus (strain DK1622): surE, 5'-nucleotidase SurE (Q1D402; by sequence model)
- Naja atra (Chinese cobra): Snake venom 5'-nucleotidase (A0A2I4HXH5; by similarity)
- Natranaerobius thermophilus (strain ATCC BAA-1301 / DSM 18059 / JW/NM-WN-LF): surE, 5'-nucleotidase SurE (B2A4J5; by sequence model)
- Natronomonas pharaonis (strain ATCC 35678 / DSM 2160 / CIP 103997 / JCM 8858 / NBRC 14720 / NCIMB 2260 / Gabara) (Halobacterium pharaonis): surE, 5'-nucleotidase SurE (Q3INV7; by sequence model)
- Neisseria gonorrhoeae (strain ATCC 700825 / FA 1090): surE, 5'-nucleotidase SurE (Q5F7V9; by sequence model)
- Neisseria gonorrhoeae (strain NCCP11945): surE, 5'-nucleotidase SurE (B4RKR4; by sequence model)
- Neisseria meningitidis serogroup A / serotype 4A (strain DSM 15465 / Z2491): surE, 5'-nucleotidase SurE (Q9JTP0; by sequence model)
- Neisseria meningitidis serogroup B (strain ATCC BAA-335 / MC58): surE, 5'-nucleotidase SurE (Q9JYP8; by sequence model)
- Neisseria meningitidis serogroup C (strain 053442): surE, 5'-nucleotidase SurE (A9M0S4; by sequence model)
- Neisseria meningitidis serogroup C / serotype 2a (strain ATCC 700532 / DSM 15464 / FAM18): surE, 5'-nucleotidase SurE (A1KUT0; by sequence model)
- Nitratidesulfovibrio vulgaris (strain ATCC 29579 / DSM 644 / CCUG 34227 / NCIMB 8303 / VKM B-1760 / Hildenborough) (Desulfovibrio vulgaris): surE, 5'-nucleotidase SurE (Q72A55; by sequence model)
- Nitratidesulfovibrio vulgaris (strain DP4) (Desulfovibrio vulgaris): surE, 5'-nucleotidase SurE (A1VCE4; by sequence model)
- Nitratidesulfovibrio vulgaris (strain DSM 19637 / Miyazaki F) (Desulfovibrio vulgaris): surE, 5'-nucleotidase SurE (B8DN39; by sequence model)
- Nitratiruptor sp. (strain SB155-2): surE, 5'-nucleotidase SurE (A6Q4L7; by sequence model)
- Nitrobacter hamburgensis (strain DSM 10229 / NCIMB 13809 / X14): surE, 5'-nucleotidase SurE (Q1QME1; by sequence model)
- Nitrobacter winogradskyi (strain ATCC 25391 / DSM 10237 / CIP 104748 / NCIMB 11846 / Nb-255): surE, 5'-nucleotidase SurE (Q3SRQ5; by sequence model)
- Nitrosococcus oceani (strain ATCC 19707 / BCRC 17464 / JCM 30415 / NCIMB 11848 / C-107): surE, 5'-nucleotidase SurE (Q3JCZ4; by sequence model)
- Nitrosomonas europaea (strain ATCC 19718 / CIP 103999 / KCTC 2705 / NBRC 14298): surE, 5'-nucleotidase SurE (Q82VV9; by sequence model)
- Nitrosomonas eutropha (strain DSM 101675 / C91 / Nm57): surE, 5'-nucleotidase SurE (Q0ADP1; by sequence model)
- Nitrosospira multiformis (strain ATCC 25196 / NCIMB 11849 / C 71): surE, 5'-nucleotidase SurE (Q2YBR8; by sequence model)
- Nostoc sp. (strain PCC 7120 / SAG 25.82 / UTEX 2576): surE, 5'-nucleotidase SurE (Q8YMT3; by sequence model); alr3139, Putative 5'-nucleotidase alr3139 (Q8YSE9)
- Oleidesulfovibrio alaskensis (strain ATCC BAA-1058 / DSM 17464 / G20) (Desulfovibrio alaskensis): surE, 5'-nucleotidase SurE (Q30YV9; by sequence model)
- Parabacteroides distasonis (strain ATCC 8503 / DSM 20701 / CIP 104284 / JCM 5825 / NCTC 11152): surE, 5'-nucleotidase SurE (A6LF90; by sequence model)
- Paraburkholderia xenovorans (strain LB400): surE, 5'-nucleotidase SurE (Q13Z72; by sequence model)
- Paracoccus denitrificans (strain Pd 1222): surE, 5'-nucleotidase SurE (A1B5M1; by sequence model)
- Paramagnetospirillum magneticum (strain ATCC 700264 / AMB-1) (Magnetospirillum magneticum): surE, 5'-nucleotidase SurE (Q2W4A1; by sequence model)
- Parasynechococcus marenigrum (strain WH8102): surE, 5'-nucleotidase SurE (Q7U5U4; by sequence model)
- Parvibaculum lavamentivorans (strain DS-1 / DSM 13023 / NCIMB 13966): surE, 5'-nucleotidase SurE (A7HXK5; by sequence model)
- Pasteurella multocida (strain Pm70): surE, 5'-nucleotidase SurE (P57955; by sequence model)
- Pelobacter propionicus (strain DSM 2379 / NBRC 103807 / OttBd1): surE, 5'-nucleotidase SurE (A1ASL7; by sequence model)
- Pelotomaculum thermopropionicum (strain DSM 13744 / JCM 10971 / SI): surE, 5'-nucleotidase SurE (A5D2G6; by sequence model)
- Petrotoga mobilis (strain DSM 10674 / SJ95): surE, 5'-nucleotidase SurE (A9BER9; by sequence model)
- Phenylobacterium zucineum (strain HLK1): surE, 5'-nucleotidase SurE (B4RDI0; by sequence model)
- Phocaeicola vulgatus (strain ATCC 8482 / DSM 1447 / JCM 5826 / CCUG 4940 / NBRC 14291 / NCTC 11154) (Bacteroides vulgatus): surE, 5'-nucleotidase SurE (A6L1M6; by sequence model)
- Photobacterium profundum (strain SS9): surE, 5'-nucleotidase SurE (Q6LMT6; by sequence model)
- Photorhabdus laumondii subsp. laumondii (strain DSM 15139 / CIP 105565 / TT01) (Photorhabdus luminescens subsp. laumondii): surE, 5'/3'-nucleotidase SurE (Q7N8K4; by sequence model)
- Picosynechococcus sp. (strain ATCC 27264 / PCC 7002 / PR-6) (Agmenellum quadruplicatum): surE, 5'-nucleotidase SurE (B1XPE2; by sequence model)
- Picrophilus torridus (strain ATCC 700027 / DSM 9790 / JCM 10055 / NBRC 100828 / KAW 2/3): surE, 5'-nucleotidase SurE (Q6KZ11; by sequence model)
- Polaromonas naphthalenivorans (strain CJ2): surE, 5'-nucleotidase SurE (A1VQF4; by sequence model)
- Polaromonas sp. (strain JS666 / ATCC BAA-500): surE, 5'-nucleotidase SurE (Q128R7; by sequence model)
- Polynucleobacter asymbioticus (strain DSM 18221 / CIP 109841 / QLW-P1DMWA-1) (Polynucleobacter necessarius subsp. asymbioticus): surE, 5'-nucleotidase SurE (A4SYE9; by sequence model)
- Pongo abelii (Sumatran orangutan) (Pongo pygmaeus abelii): NT5C2, Cytosolic purine 5'-nucleotidase (Q5RA22; physiological direction left-to-right; by similarity)
- Porphyromonas gingivalis (strain ATCC 33277 / DSM 20709 / CIP 103683 / JCM 12257 / NCTC 11834 / 2561): surE, 5'-nucleotidase SurE (B2RH81; by sequence model)
- Porphyromonas gingivalis (strain ATCC BAA-308 / W83): surE, 5'-nucleotidase SurE (Q7MT32; by sequence model)
- Prochlorococcus marinus (strain AS9601): surE, 5'-nucleotidase SurE (A2BSJ2; by sequence model)
- Prochlorococcus marinus (strain MIT 9211): surE, 5'-nucleotidase SurE (A9BBN4; by sequence model)
- Prochlorococcus marinus (strain MIT 9215): surE, 5'-nucleotidase SurE (A8G678; by sequence model)
- Prochlorococcus marinus (strain MIT 9301): surE, 5'-nucleotidase SurE (A3PEA4; by sequence model)
- Prochlorococcus marinus (strain MIT 9303): surE, 5'-nucleotidase SurE (A2CB17; by sequence model)
- Prochlorococcus marinus (strain MIT 9312): surE, 5'-nucleotidase SurE (Q319M0; by sequence model)
- Prochlorococcus marinus (strain MIT 9313): surE, 5'-nucleotidase SurE (Q7V8I0; by sequence model)
- Prochlorococcus marinus (strain MIT 9515): surE, 5'-nucleotidase SurE (A2BXX8; by sequence model)
- Prochlorococcus marinus (strain NATL1A): surE, 5'-nucleotidase SurE (A2C436; by sequence model)
- Prochlorococcus marinus (strain NATL2A): surE, 5'-nucleotidase SurE (Q46JK0; by sequence model)
- Prochlorococcus marinus (strain SARG / CCMP1375 / SS120): surE, 5'-nucleotidase SurE (Q7VAV8; by sequence model)
- Prochlorococcus marinus subsp. pastoris (strain CCMP1986 / NIES-2087 / MED4): surE, 5'-nucleotidase SurE (Q7V0I6; by sequence model)
- Proteus mirabilis (strain HI4320): surE, 5'/3'-nucleotidase SurE (B4F224; by sequence model)
- Protochlamydia amoebophila (strain UWE25): surE, 5'-nucleotidase SurE (Q6MCW1; by sequence model)
- Pseudoalteromonas atlantica (strain T6c / ATCC BAA-1087): surE, 5'-nucleotidase SurE (Q15P28; by sequence model)
- Pseudoalteromonas translucida (strain TAC 125): surE, 5'-nucleotidase SurE (Q3IDD3; by sequence model)
- Pseudomonas aeruginosa (strain ATCC 15692 / DSM 22644 / CIP 104116 / JCM 14847 / LMG 12228 / 1C / PRS 101 / PAO1): surE, 5'-nucleotidase SurE (Q9HY05; by sequence model); PA0065, 5'-nucleotidase (Q9I767)
- Pseudomonas aeruginosa (strain LESB58): surE, 5'-nucleotidase SurE (B7V8C4; by sequence model)
- Pseudomonas aeruginosa (strain UCBPP-PA14): surE, 5'-nucleotidase SurE (Q02R97; by sequence model)
- Pseudomonas entomophila (strain DSM 28517 / CCUG 61470 / CECT 7985 / L48): surE, 5'-nucleotidase SurE (Q1I654; by sequence model)
- Pseudomonas fluorescens (strain ATCC BAA-477 / NRRL B-23932 / Pf-5): surE, 5'-nucleotidase SurE (Q4KHE8; by sequence model)
- Pseudomonas fluorescens (strain Pf0-1): surE, 5'-nucleotidase SurE (Q3KH84; by sequence model)
- Pseudomonas fluorescens (strain SBW25): surE, 5'-nucleotidase SurE (C3K705; by sequence model)
- Pseudomonas paraeruginosa (strain DSM 24068 / PA7) (Pseudomonas aeruginosa (strain PA7)): surE, 5'-nucleotidase SurE (A6V1G3; by sequence model)
- Pseudomonas putida (strain ATCC 47054 / DSM 6125 / CFBP 8728 / NCIMB 11950 / KT2440): surE, 5'-nucleotidase SurE (Q88MF1; by sequence model)
- Pseudomonas putida (strain ATCC 700007 / DSM 6899 / JCM 31910 / BCRC 17059 / LMG 24140 / F1): surE, 5'-nucleotidase SurE (A5W821; by sequence model)
- Pseudomonas putida (strain GB-1): surE, 5'-nucleotidase SurE (B0KSC7; by sequence model)
- Pseudomonas putida (strain W619): surE, 5'-nucleotidase SurE (B1JB30; by sequence model)
- Pseudomonas savastanoi pv. phaseolicola (strain 1448A / Race 6) (Pseudomonas syringae pv. phaseolicola (strain 1448A / Race 6)): surE, 5'-nucleotidase SurE (Q48F87; by sequence model)
- Pseudomonas syringae pv. syringae (strain B728a): surE, 5'-nucleotidase SurE (Q4ZWQ0; by sequence model)
- Pseudomonas syringae pv. tomato (strain ATCC BAA-871 / DC3000): surE, 5'-nucleotidase SurE (Q886L5; by sequence model)
- Pseudothermotoga lettingae (strain ATCC BAA-301 / DSM 14385 / NBRC 107922 / TMO) (Thermotoga lettingae): surE, 5'-nucleotidase SurE (A8F523; by sequence model)
- Psychrobacter cryohalolentis (strain ATCC BAA-1226 / DSM 17306 / VKM B-2378 / K5): surE, 5'-nucleotidase SurE (Q1QD10; by sequence model)
- Psychromonas ingrahamii (strain DSM 17664 / CCUG 51855 / 37): surE, 5'-nucleotidase SurE (A1SSR3; by sequence model)
- Pyrobaculum arsenaticum (strain DSM 13514 / JCM 11321 / PZ6): surE, 5'-nucleotidase SurE (A4WJK1; by sequence model)
- Ralstonia nicotianae (strain ATCC BAA-1114 / GMI1000) (Ralstonia solanacearum): surE, 5'-nucleotidase SurE (Q8Y040; by sequence model)
- Ralstonia pickettii (strain 12J): surE, 5'-nucleotidase SurE (B2U9T8; by sequence model)
- Rhipicephalus microplus (Cattle tick) (Boophilus microplus): Protein 5NUC (P52307)
- Rhizobium etli (strain ATCC 51251 / DSM 11541 / JCM 21823 / NBRC 15573 / CFN 42): surE, 5'-nucleotidase SurE (Q2K966; by sequence model)
- Rhizobium etli (strain CIAT 652): surE, 5'-nucleotidase SurE (B3PXU4; by sequence model)
- Rhizobium johnstonii (strain DSM 114642 / LMG 32736 / 3841) (Rhizobium leguminosarum bv. viciae): surE, 5'-nucleotidase SurE (Q1MHM1; by sequence model)
- Rhizobium leguminosarum bv. trifolii (strain WSM2304): surE, 5'-nucleotidase SurE (B5ZMG1; by sequence model)
- Rhizobium meliloti (strain 1021) (Ensifer meliloti) (Sinorhizobium meliloti): surE, 5'-nucleotidase SurE (O08248; by sequence model)
- Rhizobium rhizogenes (strain K84 / ATCC BAA-868) (Agrobacterium radiobacter): surE, 5'-nucleotidase SurE (B9JEH2; by sequence model)
- Rhizorhabdus wittichii (strain DSM 6014 / CCUG 31198 / JCM 15750 / NBRC 105917 / EY 4224 / RW1) (Sphingomonas wittichii): surE, 5'-nucleotidase SurE (A5V3Z0; by sequence model)
- Rhodopirellula baltica (strain DSM 10527 / NCIMB 13988 / SH1): surE, 5'-nucleotidase SurE (Q7UKT6; by sequence model)
- Rhodopseudomonas palustris (strain ATCC BAA-98 / CGA009): surE, 5'-nucleotidase SurE (Q6N5X7; by sequence model)
- Rhodopseudomonas palustris (strain BisA53): surE, 5'-nucleotidase SurE (Q07N44; by sequence model)
- Rhodopseudomonas palustris (strain BisB18): surE, 5'-nucleotidase SurE (Q214W6; by sequence model)
- Rhodopseudomonas palustris (strain BisB5): surE, 5'-nucleotidase SurE (Q136H7; by sequence model)
- Rhodopseudomonas palustris (strain HaA2): surE, 5'-nucleotidase SurE (Q2IWG9; by sequence model)
- Rhodopseudomonas palustris (strain TIE-1): surE, 5'-nucleotidase SurE (B3Q6H7; by sequence model)
- Rhodospirillum rubrum (strain ATCC 11170 / ATH 1.1.1 / DSM 467 / LMG 4362 / NCIMB 8255 / S1): surE, 5'-nucleotidase SurE (Q2RTH6; by sequence model)
- Roseobacter denitrificans (strain ATCC 33942 / OCh 114) (Erythrobacter sp. (strain OCh 114)) (Roseobacter denitrificans): surE, 5'-nucleotidase SurE (Q163U3; by sequence model)
- Rubrivivax gelatinosus (strain NBRC 100245 / IL144): surE, 5'-nucleotidase SurE (Q9JP92; by sequence model)
- Rubrobacter xylanophilus (strain DSM 9941 / JCM 11954 / NBRC 16129 / PRD-1): surE, 5'-nucleotidase SurE (Q1ATN8; by sequence model)
- Ruegeria pomeroyi (strain ATCC 700808 / DSM 15171 / DSS-3) (Silicibacter pomeroyi): surE, 5'-nucleotidase SurE (Q5LQ08; by sequence model)
- Ruegeria sp. (strain TM1040) (Silicibacter sp.): surE, 5'-nucleotidase SurE (Q1GFP2; by sequence model)
- Ruthia magnifica subsp. Calyptogena magnifica: surE, 5'-nucleotidase SurE (A1AXG6; by sequence model)
- Saccharomyces cerevisiae (strain ATCC 204508 / S288c) (Baker's yeast): SMN1, 5'-nucleotidase SMN1 (P38887; curator inference; PMID:35123996)
- Salinibacter ruber (strain DSM 13855 / M31): surE, 5'-nucleotidase SurE (Q2S1H7; by sequence model)
- Salmonella arizonae (strain ATCC BAA-731 / CDC346-86 / RSK2980): surE, 5'/3'-nucleotidase SurE (A9MF31; by sequence model)
- Salmonella choleraesuis (strain SC-B67): surE, 5'/3'-nucleotidase SurE (Q57KJ7; by sequence model)
- Salmonella enteritidis PT4 (strain P125109): surE, 5'/3'-nucleotidase SurE (B5QW15; by sequence model)
- Salmonella gallinarum (strain 287/91 / NCTC 13346): surE, 5'/3'-nucleotidase SurE (B5RDQ0; by sequence model)
- Salmonella newport (strain SL254): surE, 5'/3'-nucleotidase SurE (B4T454; by sequence model)
- Salmonella paratyphi A (strain AKU_12601): surE, 5'/3'-nucleotidase SurE (B5BEY1; by sequence model)
- Salmonella paratyphi A (strain ATCC 9150 / SARB42): surE, 5'/3'-nucleotidase SurE (Q5PEG4; by sequence model)
- Salmonella paratyphi B (strain ATCC BAA-1250 / SPB7): surE, 5'/3'-nucleotidase SurE (A9N2D0; by sequence model)
- Salmonella pullorum: ushA, Protein UshA (Q9RN37)
- Salmonella schwarzengrund (strain CVM19633): surE, 5'/3'-nucleotidase SurE (B4TTV8; by sequence model)
- Salmonella typhi: surE, 5'/3'-nucleotidase SurE (P66882; by sequence model)
- Salmonella typhimurium (strain LT2 / SGSC1412 / ATCC 700720): surE, 5'/3'-nucleotidase SurE (P66881; by sequence model)
- Schizosaccharomyces pombe (strain 972 / ATCC 24843) (Fission yeast): efn1, 5'-nucleotidase efn1 (Q9HDU9; curator inference; PMID:39660919); efn2, 5'-nucleotidase efn2 (Q9US39; curator inference; PMID:39660919)
- Serratia proteamaculans (strain 568): surE, 5'/3'-nucleotidase SurE (A8G9Z5; by sequence model)
- Shewanella amazonensis (strain ATCC BAA-1098 / SB2B): surE, 5'-nucleotidase SurE (A1S4E2; by sequence model)
- Shewanella baltica (strain OS155 / ATCC BAA-1091): surE, 5'-nucleotidase SurE (A3D790; by sequence model)
- Shewanella baltica (strain OS185): surE, 5'-nucleotidase SurE (A6WR23; by sequence model)
- Shewanella baltica (strain OS195): surE, 5'-nucleotidase SurE (A9KYG5; by sequence model)
- Shewanella baltica (strain OS223): surE, 5'-nucleotidase SurE (B8E8T6; by sequence model)
- Shewanella denitrificans (strain OS217 / ATCC BAA-1090 / DSM 15013): surE, 5'-nucleotidase SurE (Q12PY9; by sequence model)
- Shewanella frigidimarina (strain NCIMB 400): surE, 5'-nucleotidase SurE (Q086A5; by sequence model)
- Shewanella halifaxensis (strain HAW-EB4): surE, 5'-nucleotidase SurE (B0TK09; by sequence model)
- Shewanella loihica (strain ATCC BAA-1088 / PV-4): surE, 5'-nucleotidase SurE (A3QC82; by sequence model)
- Shewanella oneidensis (strain ATCC 700550 / JCM 31522 / CIP 106686 / LMG 19005 / NCIMB 14063 / MR-1): surE, 5'-nucleotidase SurE (Q8EBR5; by sequence model)
- Shewanella pealeana (strain ATCC 700345 / ANG-SQ1): surE, 5'-nucleotidase SurE (A8H1T0; by sequence model)
- Shewanella putrefaciens (strain CN-32 / ATCC BAA-453): surE, 5'-nucleotidase SurE (A4Y938; by sequence model)
- Shewanella sediminis (strain HAW-EB3): surE, 5'-nucleotidase SurE (A8FST3; by sequence model)
- Shewanella sp. (strain ANA-3): surE, 5'-nucleotidase SurE (A0KU87; by sequence model)
- Shewanella sp. (strain MR-4): surE, 5'-nucleotidase SurE (Q0HL67; by sequence model)
- Shewanella sp. (strain MR-7): surE, 5'-nucleotidase SurE (Q0HXG5; by sequence model)
- Shewanella sp. (strain W3-18-1): surE, 5'-nucleotidase SurE (A1RHF8; by sequence model)
- Shewanella woodyi (strain ATCC 51908 / MS32): surE, 5'-nucleotidase SurE (B1KPT1; by sequence model)
- Shigella boydii serotype 18 (strain CDC 3083-94 / BS512): surE, 5'/3'-nucleotidase SurE (B2TZI7; by sequence model)
- Shigella boydii serotype 4 (strain Sb227): surE, 5'/3'-nucleotidase SurE (Q31XA6; by sequence model)
- Shigella dysenteriae serotype 1 (strain Sd197): surE, 5'/3'-nucleotidase SurE (Q32CI6; by sequence model)
- Shigella flexneri: yrfG, GMP/IMP nucleotidase YrfG (P64637); surE, 5'/3'-nucleotidase SurE (Q83JY2; by sequence model)
- Shigella flexneri serotype 5b (strain 8401): surE, 5'/3'-nucleotidase SurE (Q0T1H5; by sequence model)
- Shigella sonnei (strain Ss046): surE, 5'/3'-nucleotidase SurE (Q3YYB8; by sequence model)
- Sinorhizobium fredii (strain NBRC 101917 / NGR234): surE, 5'-nucleotidase SurE (C3MBU3; by sequence model)
- Sinorhizobium medicae (strain WSM419) (Ensifer medicae): surE, 5'-nucleotidase SurE (A6U8N9; by sequence model)
- Sodalis glossinidius (strain morsitans): surE, 5'/3'-nucleotidase SurE (Q2NVM2; by sequence model)
- Solidesulfovibrio magneticus (strain ATCC 700980 / DSM 13731 / RS-1) (Desulfovibrio magneticus): surE, 5'-nucleotidase SurE (C4XNX3; by sequence model)
- Sorangium cellulosum (strain So ce56) (Polyangium cellulosum (strain So ce56)): surE, 5'-nucleotidase SurE (A9GFF6; by sequence model)
- Stenotrophomonas maltophilia (strain K279a): surE, 5'-nucleotidase SurE (B2FK94; by sequence model)
- Stenotrophomonas maltophilia (strain R551-3): surE, 5'-nucleotidase SurE (B4SR92; by sequence model)
- Stutzerimonas stutzeri (strain A1501) (Pseudomonas stutzeri): surE, 5'-nucleotidase SurE (A4VJV2; by sequence model)
- Sulfurihydrogenibium sp. (strain YO3AOP1): surE, 5'-nucleotidase SurE (B2VA83; by sequence model)
- Sulfurimonas denitrificans (strain ATCC 33889 / DSM 1251) (Thiomicrospira denitrificans (strain ATCC 33889 / DSM 1251)): surE, 5'-nucleotidase SurE (Q30QB8; by sequence model)
- Sulfurovum sp. (strain NBC37-1): surE, 5'-nucleotidase SurE (A6Q9V0; by sequence model)
- Symbiobacterium thermophilum (strain DSM 24528 / JCM 14929 / IAM 14863 / T): surE, 5'-nucleotidase SurE (Q67NP4; by sequence model)
- Synechococcus elongatus (strain ATCC 33912 / PCC 7942 / FACHB-805) (Anacystis nidulans R2): surE, 5'-nucleotidase SurE (Q31LH6; by sequence model)
- Synechococcus sp. (strain ATCC 27144 / PCC 6301 / SAUG 1402/1) (Anacystis nidulans): surE, 5'-nucleotidase SurE (Q5N0F0; by sequence model)
- Synechococcus sp. (strain CC9311): surE, 5'-nucleotidase SurE (Q0IC13; by sequence model)
- Synechococcus sp. (strain CC9605): surE, 5'-nucleotidase SurE (Q3AL65; by sequence model)
- Synechococcus sp. (strain CC9902): surE, 5'-nucleotidase SurE (Q3AVE5; by sequence model)
- Synechococcus sp. (strain JA-3-3Ab) (Cyanobacteria bacterium Yellowstone A-Prime): surE, 5'-nucleotidase SurE (Q2JVR3; by sequence model)
- Synechococcus sp. (strain RCC307): surE, 5'-nucleotidase SurE (A5GUT4; by sequence model)
- Synechococcus sp. (strain WH7803): surE, 5'-nucleotidase SurE (A5GMH4; by sequence model)
- Synechocystis sp. (strain ATCC 27184 / PCC 6803 / Kazusa): sll1459, Putative 5'-nucleotidase alr3139 (P73440); surE, 5'-nucleotidase SurE (P74709; by sequence model)
- Syntrophobacter fumaroxidans (strain DSM 10017 / MPOB): surE, 5'-nucleotidase SurE (A0LHG0; by sequence model)
- Syntrophomonas wolfei subsp. wolfei (strain DSM 2245B / Goettingen): surE, 5'-nucleotidase SurE (Q0AXU4; by sequence model)
- Syntrophotalea carbinolica (strain DSM 2380 / NBRC 103641 / GraBd1) (Pelobacter carbinolicus): surE, 5'-nucleotidase SurE (Q3A4N5; by sequence model)
- Syntrophus aciditrophicus (strain SB): surE, 5'-nucleotidase SurE (Q2LUH7; by sequence model)
- Thermoanaerobacter pseudethanolicus (strain ATCC 33223 / 39E) (Clostridium thermohydrosulfuricum): surE, 5'-nucleotidase SurE (B0K9J0; by sequence model)
- Thermoanaerobacter sp. (strain X514): surE, 5'-nucleotidase SurE (B0K177; by sequence model)
- Thermococcus gammatolerans (strain DSM 15229 / JCM 11827 / EJ3): surE, 5'-nucleotidase SurE (C5A6M8; by sequence model)
- Thermococcus kodakarensis (strain ATCC BAA-918 / JCM 12380 / KOD1) (Pyrococcus kodakaraensis (strain KOD1)): surE, 5'-nucleotidase SurE (Q5JE78; by sequence model)
- Thermofilum pendens (strain DSM 2475 / Hrk 5): surE, 5'-nucleotidase SurE (A1RYX4; by sequence model)
- Thermosipho africanus (strain TCF52B): surE, 5'-nucleotidase SurE (B7IH68; by sequence model)
- Thermosipho melanesiensis (strain DSM 12029 / CIP 104789 / BI429): surE, 5'-nucleotidase SurE (A6LL96; by sequence model)
- Thermosynechococcus vestitus (strain NIES-2133 / IAM M-273 / BP-1): surE, 5'-nucleotidase SurE (Q8DI06; by sequence model)
- Thermotoga maritima (strain ATCC 43589 / DSM 3109 / JCM 10099 / NBRC 100826 / MSB8): surE, 5'-nucleotidase SurE (P96112)
- Thermotoga neapolitana (strain ATCC 49049 / DSM 4359 / NBRC 107923 / NS-E): surE, 5'-nucleotidase SurE (B9K7G8; by sequence model)
- Thermotoga petrophila (strain ATCC BAA-488 / DSM 13995 / JCM 10881 / RKU-1): surE, 5'-nucleotidase SurE (A5ILS0; by sequence model)
- Thermotoga sp. (strain RQ2): surE, 5'-nucleotidase SurE (B1LB13; by sequence model)
- Thermus thermophilus (strain ATCC 27634 / DSM 579 / HB8): surE, 5'-nucleotidase SurE (Q53W92; by sequence model)
- Thermus thermophilus (strain ATCC BAA-163 / DSM 7039 / HB27): surE1, 5'-nucleotidase SurE 1 (Q72H70; by sequence model); surE2, 5'-nucleotidase SurE 2 (Q746M5; by sequence model)
- Thioalkalivibrio sulfidiphilus (strain HL-EbGR7): surE, 5'-nucleotidase SurE (B8GRG3; by sequence model)
- Thiobacillus denitrificans (strain ATCC 25259 / T1): surE, 5'-nucleotidase SurE (Q3SKJ3; by sequence model)
- Tolumonas auensis (strain DSM 9187 / NBRC 110442 / TA 4): surE, 5'-nucleotidase SurE (C4LBQ6; by sequence model)
- Treponema pallidum (strain DSM 117211 / Nichols): TP_0104, Probable 5'-nucleotidase (O83142); surE, 5'-nucleotidase SurE (O83434)
- Trichodesmium erythraeum (strain IMS101): surE, 5'-nucleotidase SurE (Q10YV3; by sequence model)
- Trichormus variabilis (strain ATCC 29413 / PCC 7937) (Anabaena variabilis): surE, 5'-nucleotidase SurE (Q3MB98; by sequence model)
- Variovorax paradoxus (strain S110): surE, 5'-nucleotidase SurE (C5CUL9; by sequence model)
- Verminephrobacter eiseniae (strain EF01-2): surE, 5'-nucleotidase SurE (A1WE26; by sequence model)
- Vesicomyosocius okutanii subsp. Calyptogena okutanii (strain HA): surE, 5'-nucleotidase SurE (A5CVV1; by sequence model)
- Vibrio campbellii (strain ATCC BAA-1116): surE, 5'-nucleotidase SurE (A7MTT7; by sequence model)
- Vibrio cholerae serotype O1 (strain ATCC 39315 / El Tor Inaba N16961): nutA, 5'-nucleotidase (Q9KQ30); surE, 5'-nucleotidase SurE (Q9KUI9; by sequence model)
- Vibrio cholerae serotype O1 (strain ATCC 39541 / Classical Ogawa 395 / O395): surE, 5'-nucleotidase SurE (A5F9D9; by sequence model)
- Vibrio cholerae serotype O1 (strain M66-2): surE, 5'-nucleotidase SurE (C3LS21; by sequence model)
- Vibrio parahaemolyticus serotype O3:K6 (strain RIMD 2210633): nutA, 5'-nucleotidase (P22848); surE, 5'-nucleotidase SurE (Q87LQ5; by sequence model)
- Vibrio vulnificus (strain CMCP6): surE, 5'-nucleotidase SurE (Q8DC57; by sequence model); nutA, 5'-nucleotidase (Q8DFG4)
- Vibrio vulnificus (strain YJ016): surE, 5'-nucleotidase SurE (Q7MHQ7; by sequence model)
- Wigglesworthia glossinidia brevipalpis: surE, 5'/3'-nucleotidase SurE (Q8D2P7; by sequence model)
- Wolbachia pipientis subsp. Culex pipiens (strain wPip): surE, 5'-nucleotidase SurE (B3CLR5; by sequence model)
- Wolbachia pipientis wMel: surE, 5'-nucleotidase SurE (Q73G84; by sequence model)
- Wolbachia sp. subsp. Brugia malayi (strain TRS): surE, 5'-nucleotidase SurE (Q5GS87; by sequence model)
- Wolbachia sp. subsp. Drosophila simulans (strain wRi): surE, 5'-nucleotidase SurE (C0R4G7; by sequence model)
- Wolinella succinogenes (strain ATCC 29543 / DSM 1740 / CCUG 13145 / JCM 31913 / LMG 7466 / NCTC 11488 / FDC 602W) (Vibrio succinogenes): surE, 5'-nucleotidase SurE (Q7M8G1; by sequence model)
- Xanthomonas campestris pv. campestris (strain 8004): surE, 5'-nucleotidase SurE (Q4UTP8; by sequence model)
- Xanthomonas campestris pv. campestris (strain ATCC 33913 / DSM 3586 / NCPPB 528 / LMG 568 / P 25): surE, 5'-nucleotidase SurE (Q8P9Y7; by sequence model)
- Xanthomonas campestris pv. campestris (strain B100): surE, 5'-nucleotidase SurE (B0RTZ9; by sequence model)
- Xanthomonas citri pv. citri (strain 306): surE, 5'-nucleotidase SurE (Q8PLR4; by sequence model)
- Xanthomonas euvesicatoria pv. vesicatoria (strain 85-10) (Xanthomonas campestris pv. vesicatoria): surE, 5'-nucleotidase SurE (Q3BUS4; by sequence model)
- Xanthomonas oryzae pv. oryzae (strain KACC10331 / KXO85): surE, 5'-nucleotidase SurE (Q5GYL1; by sequence model)
- Xanthomonas oryzae pv. oryzae (strain MAFF 311018): surE, 5'-nucleotidase SurE (Q2P1L4; by sequence model)
- Xanthomonas oryzae pv. oryzae (strain PXO99A): surE, 5'-nucleotidase SurE (B2SUB2; by sequence model)
- Xenopus laevis (African clawed frog): Nt5c3b-b, 7-methylguanosine phosphate-specific 5'-nucleotidase B (Q2TAG6; by similarity); nt5c2, Cytosolic purine 5'-nucleotidase (Q6DKB0; physiological direction left-to-right; by similarity); Nt5c3b-a, 7-methylguanosine phosphate-specific 5'-nucleotidase A (Q7ZWS2; by similarity)
- Xenopus tropicalis (Western clawed frog) (Silurana tropicalis): nt5c2, Cytosolic purine 5'-nucleotidase (Q5EBF1; physiological direction left-to-right; by similarity)
- Xylella fastidiosa (strain 9a5c): surE, 5'-nucleotidase SurE (Q9PF20; by sequence model)
- Xylella fastidiosa (strain M12): surE, 5'-nucleotidase SurE (B0U4U5; by sequence model)
- Xylella fastidiosa (strain M23): surE, 5'-nucleotidase SurE (B2I8X7; by sequence model)
- Xylella fastidiosa (strain Temecula1 / ATCC 700964): surE, 5'-nucleotidase SurE (Q87AK6; by sequence model)
- Yersinia enterocolitica serotype O:8 / biotype 1B (strain NCTC 13174 / 8081): surE, 5'/3'-nucleotidase SurE (A1JJT7; by sequence model); ushA, Protein UshA (Q56878)
- Yersinia pestis: surE, 5'/3'-nucleotidase SurE (Q8ZBP9; by sequence model)
- Yersinia pestis (strain Pestoides F): surE, 5'/3'-nucleotidase SurE (A4TQ00; by sequence model)
- Yersinia pestis bv. Antiqua (strain Angola): surE, 5'/3'-nucleotidase SurE (A9R116; by sequence model)
- Yersinia pestis bv. Antiqua (strain Antiqua): surE, 5'/3'-nucleotidase SurE (Q1C475; by sequence model)
- Yersinia pestis bv. Antiqua (strain Nepal516): surE, 5'/3'-nucleotidase SurE (Q1CLR3; by sequence model)
- Yersinia pseudotuberculosis serotype I (strain IP32953): surE, 5'/3'-nucleotidase SurE (Q66EC0; by sequence model)
- Yersinia pseudotuberculosis serotype IB (strain PB1/+): surE, 5'/3'-nucleotidase SurE (B2K580; by sequence model)
- Yersinia pseudotuberculosis serotype O:1b (strain IP 31758): surE, 5'/3'-nucleotidase SurE (A7FLX5; by sequence model)
- Yersinia pseudotuberculosis serotype O:3 (strain YPIII): surE, 5'/3'-nucleotidase SurE (B1JJF5; by sequence model)
- Zymomonas mobilis subsp. mobilis (strain ATCC 31821 / ZM4 / CP4): surE, 5'-nucleotidase SurE (Q5NNV1; by sequence model)

Literature: PMID:23223233, PMID:15280042, PMID:15489502, PMID:17286574, PMID:15968458, PMID:24603684, PMID:14688230
